Organism: Homo sapiens
Source: DisGeNet, disease

Members (2):
1. CCM2, KRIT1

Category: Hemangioma, Cavernous, Central Nervous System